The Small Polypeptide Toxin (AapA1) Family (TC 1.C.133)
=======================================================

Transporter Classification Database family. Class 1: Channels/Pores; subclass 1.C: Pore-Forming Toxins (Proteins and Peptides). 8 transport systems.

1.C.133.1.1  The small polypeptide toxin of 30 aas and 1 TMS. It is a type I toxin and forms pores in the membrane (Nonin-Lecomte et al. 2021).
Example: AapA1 of Helicobacter pylori
Substrates: inorganic ion
Protein: I0EIY0 - Uncharacterized protein - Helicobacter pylori PeCan18

1.C.133.1.2  Putative pore-forming toxin, PFT, of 30 aas and 1 C-terminal TMS.
Example: PFT of Helicobacter pylori
Protein: AEN17640.1 - hypothetical protein HPSNT_07595 - Helicobacter pylori SNT49 - 1 TMS

1.C.133.1.3  Uncharacterized protein of 30 aas and 1 TMS
Example: UP of Helicobacter pylori
Protein: RVY80863.1 - hypothetical protein ECE49_07760 - Helicobacter pylori - 1 TMS

1.C.133.1.4  Uncharacterized protein of 66 aas and 1 TMS
Example: UP of Helicobacter pylori
Protein: EMJ40827.1 - hypothetical protein HMPREF1433_00612 - Helicobacter pylori GAMchJs117Ai

1.C.133.2.1  Uncharacterized protein of 45 aas and 1 N-terminal TMS.
Example: UP of Helicobacter pylori
Protein: AFI01360.1 - hypothetical protein HPSH112_05855 - Helicobacter pylori Shi112

1.C.133.2.2  Uncharacterized protein of 39 aas and 1 TMS.
Example: UP of Helicobacter pylori
Protein: EQL75936.1 - hypothetical protein N410_07270 - Helicobacter pylori GC26

1.C.133.2.3  Uncharacterized protein of 42 aas and 1 N-terminal TMS. This protein shows appreciable seqence similarity to the protein with TC# 1.C.133.1.1 and therefore links these two subfamilies.
Example: UP of Helicobacter pylori
Protein: EQD94160.1 - hypothetical protein L935_07860 - Helicobacter pylori PZ5086 - 1 TMS

1.C.133.2.4  Uncharacterized protein of 48 aas and 1 N-terminal TMS.
Example: UP of Helicobacter pylori
Protein: EJC11989.1 - hypothetical protein HPHPP25_1624 - Helicobacter pylori Hp P-25 - 1 TMS